SLC5A12
Organism: Homo sapiens
Identifier: Q1EHB4
Protein name: Sodium-coupled monocarboxylate transporter 2

Regulation collected from pathway and interaction resources:
FOXP3 (Forkhead box protein P3) regulates transcription of SLC5A12 [HTRIdb; PMID 20554955]

Intercellular roles and location: cell surface, intracellular, plasma membrane, receptor, transmembrane, transporter